bmp5 (ZFIN:ZDB-GENE-040426-1413)
Organism: Danio rerio
Type: Gene Ontology causal activity model

Annotated activities:
- bmp5 acts causally upstream of or within neural crest cell development [PMID 27790787]
- bmp5 acts causally upstream of or within positive regulation of SMAD protein signal transduction [PMID 27790787]
- bmp5 acts causally upstream of or within positive regulation of ERK1 and ERK2 cascade [PMID 27790787]